Lipoteichoic acid biosynthesis in Lactococcus lactis
Subsystem of Koduru2022 - Lactococcus lactis subsp. cremoris MG1363 (BioModels MODEL2210190011), a genome-scale metabolic model of Lactococcus lactis. It holds 7 reactions and 9 genes.

- CDPglycerol + Undecaprenyl diphospho N acetylglucosamine N acetylmannosamine => CMP + H + Undecaprenyl diphospho N acetylglucosamine N acetylmannosamine glycerolphosphate in the cytosol. CDP glycerol glycerophosphotransferase (EC 2.7.8.12), encoded by COBRAProtein129 [LLMG_RS08075].
- sn Glycerol 3 phosphate + 15 H2O + 0.015 pgp_LME => 0.015 dag_LME + glycp_16 in the cytosol. LTA lump reaction (EC 2.7.8.18), encoded by COBRAProtein339 [LLMG_RS08800].
- 0.001 dag_LME + UDPglucose <=> H + 0.001 mgdag_LME + UDP in the cytosol. 1,2-diacylglycerol 3-glucosyltransferase (LPL specific) (EC 2.4.1.157), encoded by COBRAProtein157 [LLMG_RS12135] and COBRAProtein158 [LLMG_RS12140].
- 0.01 1 2 diacylglycerol lactis specific + 2 UDPglucose => 0.01 diglucosyl 1 2 diacylglycerol + 2 H + 2 UDP in the cytosol. 1 2 diacylglycerol 3 glucosyltransferase Lactis specific (EC 2.4.1.157), encoded by COBRAProtein157 [LLMG_RS12135] and COBRAProtein158 [LLMG_RS12140].
- 0.01 diglucosyl 1 2 diacylglycerol + 0.16 Phospatidylglycerol Lactis specific => 0.16 1 2 diacylglycerol lactis specific + 0.01 Lipoteichoic acid n16 Lactis specific in the cytosol. Lipoteichoic acid synthase LPL specific (EC 2.7.8.20), encoded by COBRAProtein339 [LLMG_RS08800].
- 0.01 Lipoteichoic acid n16 Lactis specific + 6 D-Alanine + 6 ATP => 0.01 Lipoteichoic acid n16 with 038 ala substitutions + 6 ADP + 6 Phosphate in the cytosol. D Alanine lipoteichoic acid ligase (EC 6.3.2.16), encoded by COBRAProtein140 [LLMG_RS06160] and COBRAProtein164 [LLMG_RS06165] and COBRAProtein141 [LLMG_RS06170] and COBRAProtein165 [LLMG_RS06175] and COBRAProtein166 [LLMG_RS13185].
- 0.01 Lipoteichoic acid n16 with 038 ala substitutions + 9.8 UDPgalactose => 0.01 Lipoteichoic acid n16 with 0 38 ala and 062 gal + 9.8 H + 9.8 UDP in the cytosol. Galactose lipoteichoic acid ligase, no gene assigned.

Genes: COBRAProtein129, COBRAProtein157, COBRAProtein158, COBRAProtein140, COBRAProtein164, COBRAProtein141, COBRAProtein165, COBRAProtein166, COBRAProtein339